MNXR145435: Lipid A:hexadecanoate transferase (n-C16:0) (extracellular membrane)

Reaction: hexadecanoate + 3 H(+) + alpha-Kdo-(2->4)-alpha-Kdo-(2->6)-lipid A (E. coli) = Hepta-acylated KDO(2)-lipid (A) + H2O
Mass and charge balanced.
Compounds:
- hexadecanoate (MNXM108; chebi:7896), C16H31O2, charge -1, SMILES CCCCCCCCCCCCCCCC(=O)[O-]
- H(+) (MNXM1; mnx:PROTON), H, charge 1, SMILES [H+]
- alpha-Kdo-(2->4)-alpha-Kdo-(2->6)-lipid A (E. coli) (MNXM730505; chebi:58540), C110H196N2O39P2, charge -6, SMILES CCCCCCCCCCCCCC(=O)O[C@H](CCCCCCCCCCC)CC(=O)O[C@@H]1[C@@H](NC(=O)C[C@@H](CCCCCCCCCCC)OC(=O)CCCCCCCCCCC)[C@H](OC[C@H]2O[C@H](OP(=O)([O-])[O-])[C@H](NC(=O)C[C@H](O)CCCCCCCCCCC)[C@@H](OC(=O)C[C@H](O)CCCCCCCCCCC)[C@@H]2O)O[C@H](CO[C@]2(C(=O)[O-])C[C@@H](O[C@]3(C(=O)[O-])C[C@@H](O)[C@@H](O)[C@@H]([C@H](O)CO)O3)[C@@H](O)[C@@H]([C@H](O)CO)O2)[C@H]1OP(=O)([O-])[O-]
- Hepta-acylated KDO(2)-lipid (A) (MNXM737466; biggM:halipa), C126H228N2O40P2, charge -4, SMILES CCCCCCCCCCCCCCCC(=O)OC(CCCCCCCCCCC)CC(=O)NC1C(OP(=O)([O-])O)OC(COC2OC(COC3(C(=O)[O-])CC(OC4(C(=O)[O-])CC(O)C(O)C(C(O)CO)O4)C(O)C(C(O)CO)O3)C(OP(=O)([O-])O)C(OC(=O)CC(CCCCCCCCCCC)OC(=O)CCCCCCCCCCCCC)C2NC(=O)CC(CCCCCCCCCCC)OC(=O)CCCCCCCCCCC)C(O)C1OC(=O)CC(O)CCCCCCCCCCC
- H2O (WATER; mnx:WATER), H2O, charge 0, SMILES [H]O[H]

The same reaction in each source database:
- BiGG LIPAHTex (Lipid A:hexadecanoate transferase (n-C16:0) (extracellular membrane)): H2O H2O + Hepta-acylated KDO(2)-lipid (A) = H+ + Hexadecanoate (n-C16:0) + KDO(2)-lipid (A)
